neurosporin A biosynthetic gene cluster from Neurospora crassa OR74A (MIBiG BGC0001697)

Organism: Neurospora crassa OR74A (NCBI taxon 367110)
Biosynthetic class: PKS
Locus: CM002236.1, positions 8652820-8699834
Annotation: completeness unknown, quality questionable, entry retired (pubmed:30908040 hints that this locus produces sordarial, covered by BGC0002729).

Compounds
neurosporin A: bioactivity: siderophore

Genes, in cluster order
NCU02931 (EAA36377.2; 662 aa, - strand): hypothetical protein
NCU02930 (EAA36376.1; 329 aa, + strand): hypothetical protein. predicted role: biosynthetic, additional
NCU02929 (EAA36375.1; 732 aa, - strand): predicted protein
NCU02928 (EAA36374.2; 1196 aa, + strand): hypothetical protein
NCU02927 (EAA36373.1; 540 aa, - strand): hypothetical protein. predicted role: biosynthetic, additional
NCU16468 (ESA44364.1; 107 aa, + strand): hypothetical protein
NCU02926 (EAA36372.1; 500 aa, + strand): hypothetical protein. predicted role: biosynthetic, additional
fbm-1 (NCU02925, EAA36371.1; 448 aa, - strand): hypothetical protein. predicted role: other
NCU02924 (EAA36370.1; 342 aa, - strand): hypothetical protein. predicted role: biosynthetic, additional; domains Abhydrolase_6, PF00561
NCU02923 (EAA36369.1; 254 aa, - strand): hypothetical protein. predicted role: biosynthetic, additional
NCU02922 (EAA36368.1; 290 aa, + strand): hypothetical protein. predicted role: biosynthetic, additional
NCU02921 (EAA36367.1; 196 aa, - strand): hypothetical protein
NCU02920 (EAA36366.3; 272 aa, - strand): short-chain dehydrogenase/reductase SDR. predicted role: biosynthetic, additional; domain order PKS_KR
NCU02919 (EAA36365.1; 196 aa, + strand): hypothetical protein
pks-6 (NCU02918, EAA36364.1; 2382 aa, + strand): hypothetical protein. predicted role: biosynthetic; domain order PKS_KS(Iterative-KS) - PKS_AT - PKS_DH - PKS_ER - PKS_KR - PP-binding

References: PMID 28485098

See also: BGC0002729